Benzo(a)pyrene (part 2 of 3)
Danio rerio, Comparative Toxicogenomics Database, MeSH D001564

- [Ethanol co-treated with Benzo(a)pyrene] results in increased expression of CYP1A mRNA (PMID 35412187)
- Resveratrol promotes the reaction [Benzo(a)pyrene results in increased expression of CYP1A mRNA] (PMID 20615557)
- 2-methyl-2H-pyrazole-3-carboxylic acid (2-methyl-4-o-tolylazophenyl)amide inhibits the reaction [Benzo(a)pyrene results in increased expression of CYP1A1 mRNA] (PMID 34597721)
- 2-methyl-2H-pyrazole-3-carboxylic acid (2-methyl-4-o-tolylazophenyl)amide inhibits the reaction [Benzo(a)pyrene results in increased expression of CYP1B1 mRNA] (PMID 34597721)
- alpha-naphthoflavone inhibits the reaction [Benzo(a)pyrene results in increased expression of CYP1B1 mRNA] (PMID 19403181)
- CYP1B1 protein affects the metabolism of Benzo(a)pyrene (PMID 20599672)
- [Ethanol co-treated with Benzo(a)pyrene] results in increased expression of CYP1B1 mRNA (PMID 35412187)
- alpha-naphthoflavone inhibits the reaction [Benzo(a)pyrene results in increased expression of CYP1C1 mRNA] (PMID 20615557)
- CYP1C1 protein affects the metabolism of Benzo(a)pyrene (PMID 20599672)
- Resveratrol affects the reaction [Benzo(a)pyrene results in increased expression of CYP1C1 mRNA] (PMID 20615557)
- [Benzo(a)pyrene co-treated with alpha-naphthoflavone] results in decreased expression of CYP1C2 mRNA (PMID 20615557)
- CYP1C2 protein affects the metabolism of Benzo(a)pyrene (PMID 20599672)
- [Ethanol co-treated with Benzo(a)pyrene] results in increased expression of CYP1C2 mRNA (PMID 35412187)
- CYP1D1 protein affects the metabolism of Benzo(a)pyrene (PMID 20599672)
- [Ethanol co-treated with Benzo(a)pyrene] results in increased expression of CYP24A1 mRNA (PMID 35412187)
- [Ethanol co-treated with Benzo(a)pyrene] results in increased expression of CYP27A1.1 mRNA (PMID 35412187)
- [Ethanol co-treated with Benzo(a)pyrene] results in increased expression of CYP2AE1 mRNA (PMID 35412187)
- [Ethanol co-treated with Benzo(a)pyrene] results in increased expression of CYP2K16 mRNA (PMID 35412187)
- [Ethanol co-treated with Benzo(a)pyrene] results in increased expression of CYP2Y3 mRNA (PMID 35412187)
- [Ethanol co-treated with Benzo(a)pyrene] results in decreased expression of CYP7A1 mRNA (PMID 35412187)
- [Ethanol co-treated with Benzo(a)pyrene] results in decreased expression of CYP8B1 mRNA (PMID 35412187)
- [Ethanol co-treated with Benzo(a)pyrene] results in decreased expression of DBPA mRNA (PMID 35412187)
- [Ethanol co-treated with Benzo(a)pyrene] results in decreased expression of DBPB mRNA (PMID 35412187)
- [Ethanol co-treated with Benzo(a)pyrene] results in increased expression of DDB2 mRNA (PMID 35412187)
- [Ethanol co-treated with Benzo(a)pyrene] results in increased expression of DDT mRNA (PMID 35412187)
- [Ethanol co-treated with Benzo(a)pyrene] results in increased expression of DEGS2 mRNA (PMID 35412187)
- [Ethanol co-treated with Benzo(a)pyrene] results in increased expression of DHDH.1 mRNA (PMID 35412187)
- [Ethanol co-treated with Benzo(a)pyrene] results in increased expression of DHRS11B.2 mRNA (PMID 35412187)
- [Ethanol co-treated with Benzo(a)pyrene] results in increased expression of DHRS12 mRNA (PMID 35412187)
- [Ethanol co-treated with Benzo(a)pyrene] results in increased expression of DHRS13A.1 mRNA (PMID 35412187)
- [Ethanol co-treated with Benzo(a)pyrene] results in increased expression of DHRS13A.3 mRNA (PMID 35412187)
- [Ethanol co-treated with Benzo(a)pyrene] results in increased expression of DHRS13L1 mRNA (PMID 35412187)
- [Ethanol co-treated with Benzo(a)pyrene] results in increased expression of DIO1 mRNA (PMID 35412187)
- [Benzo(a)pyrene co-treated with fluoranthene] affects the expression of DLX3B mRNA (PMID 25412620)
- [Benzo(a)pyrene co-treated with fluoranthene] affects the expression of DNAAF4 mRNA (PMID 25412620)
- [Ethanol co-treated with Benzo(a)pyrene] results in increased expression of DNAJC4 mRNA (PMID 35412187)
- [Ethanol co-treated with Benzo(a)pyrene] results in decreased expression of DNASE2 mRNA (PMID 35412187)
- [Ethanol co-treated with Benzo(a)pyrene] results in decreased expression of DRAM1 mRNA (PMID 35412187)
- [Ethanol co-treated with Benzo(a)pyrene] results in increased expression of DRD4B mRNA (PMID 35412187)
- [Ethanol co-treated with Benzo(a)pyrene] results in decreased expression of DUSP2 mRNA (PMID 35412187)
- [Ethanol co-treated with Benzo(a)pyrene] results in increased expression of EEVS mRNA (PMID 35412187)
- [Ethanol co-treated with Benzo(a)pyrene] results in decreased expression of EGR4 mRNA (PMID 35412187)
- [Benzo(a)pyrene co-treated with fluoranthene] affects the expression of EIF4E1B mRNA (PMID 25412620)
- [Benzo(a)pyrene co-treated with fluoranthene] affects the expression of ELOCA mRNA (PMID 25412620)
- [Ethanol co-treated with Benzo(a)pyrene] results in increased expression of ELOVL4B mRNA (PMID 35412187)
- [Ethanol co-treated with Benzo(a)pyrene] results in increased expression of EPHX1 mRNA (PMID 35412187)
- [Ethanol co-treated with Benzo(a)pyrene] results in increased expression of EPS8L3B mRNA (PMID 35412187)
- [Ethanol co-treated with Benzo(a)pyrene] results in increased expression of ERFL3 mRNA (PMID 35412187)
- [Ethanol co-treated with Benzo(a)pyrene] results in increased expression of ETFDH mRNA (PMID 35412187)
- [Ethanol co-treated with Benzo(a)pyrene] results in increased expression of ETV5B mRNA (PMID 35412187)
- [Ethanol co-treated with Benzo(a)pyrene] results in increased expression of FABP10A mRNA (PMID 35412187)
- [Ethanol co-treated with Benzo(a)pyrene] results in increased expression of FABP6 mRNA (PMID 35412187)
- [Ethanol co-treated with Benzo(a)pyrene] results in increased expression of FAIM2B mRNA (PMID 35412187)
- [Ethanol co-treated with Benzo(a)pyrene] results in increased expression of FAM20A mRNA (PMID 35412187)
- [Ethanol co-treated with Benzo(a)pyrene] results in increased expression of FAM210B mRNA (PMID 35412187)
- [Ethanol co-treated with Benzo(a)pyrene] results in decreased expression of FBXO25 mRNA (PMID 35412187)
- [Ethanol co-treated with Benzo(a)pyrene] results in increased expression of FBXO30A mRNA (PMID 35412187)
- [Ethanol co-treated with Benzo(a)pyrene] results in decreased expression of FCER1G mRNA (PMID 35412187)
- [Ethanol co-treated with Benzo(a)pyrene] results in decreased expression of FCER1GL mRNA (PMID 35412187)
- [2-methyl-2H-pyrazole-3-carboxylic acid (2-methyl-4-o-tolylazophenyl)amide inhibits the reaction [Ethanol co-treated with Benzo(a)pyrene]] which results in increased expression of FECH mRNA (PMID 35412187)
- [Deferoxamine inhibits the reaction [Ethanol co-treated with Benzo(a)pyrene]] which results in increased expression of FECH mRNA (PMID 35412187)
- [Ethanol co-treated with Benzo(a)pyrene] results in increased expression of FECH mRNA (PMID 35412187)
- [Ethanol co-treated with Benzo(a)pyrene] results in decreased expression of FES mRNA (PMID 35412187)
- [Ethanol co-treated with Benzo(a)pyrene] results in decreased expression of FGL2A mRNA (PMID 35412187)
- [Benzo(a)pyrene co-treated with fluoranthene] affects the expression of FHIP2A mRNA (PMID 25412620)
- [Ethanol co-treated with Benzo(a)pyrene] results in increased expression of FHL2B mRNA (PMID 35412187)
- [Benzo(a)pyrene co-treated with fluoranthene] affects the expression of FICD mRNA (PMID 25412620)
- [Ethanol co-treated with Benzo(a)pyrene] results in decreased expression of FLI1RS mRNA (PMID 35412187)
- [Ethanol co-treated with Benzo(a)pyrene] results in decreased expression of FMNL1B mRNA (PMID 35412187)
- [Benzo(a)pyrene co-treated with fluoranthene] results in decreased expression of FOS mRNA (PMID 25412620)
- [Ethanol co-treated with Benzo(a)pyrene] results in decreased expression of FOSAA mRNA (PMID 35412187)
- [Ethanol co-treated with Benzo(a)pyrene] results in decreased expression of FOSAB mRNA (PMID 35412187)
- [Benzo(a)pyrene co-treated with fluoranthene] affects the expression of FOXK2 mRNA (PMID 25412620)
- [Ethanol co-treated with Benzo(a)pyrene] results in increased expression of FOXQ1A mRNA (PMID 35412187)
- [Ethanol co-treated with Benzo(a)pyrene] results in increased expression of FOXQ1B mRNA (PMID 35412187)
- [Deferoxamine inhibits the reaction [Ethanol co-treated with Benzo(a)pyrene]] which results in increased expression of FTH1A mRNA (PMID 35412187)
- [Ethanol co-treated with Benzo(a)pyrene] results in increased expression of FTH1A mRNA (PMID 35412187)
- [Ethanol co-treated with Benzo(a)pyrene] results in increased expression of FTHL30 mRNA (PMID 35412187)
- [Ethanol co-treated with Benzo(a)pyrene] results in increased expression of FUT9D mRNA (PMID 35412187)
- [Ethanol co-treated with Benzo(a)pyrene] results in decreased expression of FYB1B mRNA (PMID 35412187)
- [Ethanol co-treated with Benzo(a)pyrene] results in increased expression of G6PCA.2 mRNA (PMID 35412187)
- [Ethanol co-treated with Benzo(a)pyrene] results in increased expression of GABRG3 mRNA (PMID 35412187)
- [Ethanol co-treated with Benzo(a)pyrene] results in increased expression of GCDHA mRNA (PMID 35412187)
- [Ethanol co-treated with Benzo(a)pyrene] results in decreased expression of GCM2 mRNA (PMID 35412187)
- [Ethanol co-treated with Benzo(a)pyrene] results in increased expression of GGT1A mRNA (PMID 35412187)
- [Ethanol co-treated with Benzo(a)pyrene] results in decreased expression of GJA12.1 mRNA (PMID 35412187)
- [Ethanol co-treated with Benzo(a)pyrene] results in decreased expression of GJA13.1 mRNA (PMID 35412187)
- [Ethanol co-treated with Benzo(a)pyrene] results in decreased expression of GJA13.2 mRNA (PMID 35412187)
- [Ethanol co-treated with Benzo(a)pyrene] results in increased expression of GNGT2B mRNA (PMID 35412187)
- [Ethanol co-treated with Benzo(a)pyrene] results in decreased expression of GPR78A mRNA (PMID 35412187)
- [Ethanol co-treated with Benzo(a)pyrene] results in increased expression of GPX3 mRNA (PMID 35412187)
- [Ethanol co-treated with Benzo(a)pyrene] results in decreased expression of GRAP2B mRNA (PMID 35412187)
- [Ethanol co-treated with Benzo(a)pyrene] results in increased expression of GRIK1B mRNA (PMID 35412187)
- [Benzo(a)pyrene co-treated with fluoranthene] affects the expression of GRM1A mRNA (PMID 25412620)
- [Ethanol co-treated with Benzo(a)pyrene] results in decreased expression of GRNA.1 mRNA (PMID 35412187)
- [Ethanol co-treated with Benzo(a)pyrene] results in increased expression of GSS mRNA (PMID 35412187)
- [Ethanol co-treated with Benzo(a)pyrene] results in increased expression of GSTO1 mRNA (PMID 35412187)
- [Ethanol co-treated with Benzo(a)pyrene] results in increased expression of GSTO2 mRNA (PMID 35412187)
- [benz(a)anthracene co-treated with benzo(k)fluoranthene co-treated with benzo(b)fluoranthene co-treated with chrysene co-treated with Benzo(a)pyrene] results in increased expression of GSTP1 mRNA (PMID 27283969)
- [Benzo(a)pyrene co-treated with fluoranthene] affects the expression of GSTP1 mRNA (PMID 25412620)
- [Ethanol co-treated with Benzo(a)pyrene] results in increased expression of GSTP1 mRNA (PMID 35412187)
- fluoranthene promotes the reaction [Benzo(a)pyrene results in increased expression of GSTP2 mRNA] (PMID 22269188)
- GSTP2 results in decreased susceptibility to [fluoranthene co-treated with Benzo(a)pyrene] (PMID 22269188)
- [Ethanol co-treated with Benzo(a)pyrene] results in decreased expression of GUCA1G mRNA (PMID 35412187)
- [Ethanol co-treated with Benzo(a)pyrene] results in increased expression of GUCA2B mRNA (PMID 35412187)
- [Ethanol co-treated with Benzo(a)pyrene] results in increased expression of HACD2 mRNA (PMID 35412187)
- [Ethanol co-treated with Benzo(a)pyrene] results in increased expression of HAPLN1A mRNA (PMID 35412187)
- [Ethanol co-treated with Benzo(a)pyrene] results in decreased expression of HCK mRNA (PMID 35412187)
- [Ethanol co-treated with Benzo(a)pyrene] results in increased expression of HEBP2 mRNA (PMID 35412187)
- [Ethanol co-treated with Benzo(a)pyrene] results in increased expression of HHIPL1 mRNA (PMID 35412187)
- [Ethanol co-treated with Benzo(a)pyrene] results in increased expression of HMOX2A mRNA (PMID 35412187)
- [Ethanol co-treated with Benzo(a)pyrene] results in increased expression of HPCAL4 mRNA (PMID 35412187)
- [Ethanol co-treated with Benzo(a)pyrene] results in decreased expression of HPXB mRNA (PMID 35412187)
- [Benzo(a)pyrene co-treated with fluoranthene] affects the expression of HRG mRNA (PMID 25412620)
- [Ethanol co-treated with Benzo(a)pyrene] results in increased expression of HS3ST3B1A mRNA (PMID 35412187)
- [Ethanol co-treated with Benzo(a)pyrene] results in increased expression of HS3ST3L mRNA (PMID 35412187)
- [Ethanol co-treated with Benzo(a)pyrene] results in increased expression of HSPB1 mRNA (PMID 35412187)
- [Ethanol co-treated with Benzo(a)pyrene] results in decreased expression of IER2B mRNA (PMID 35412187)
- [Ethanol co-treated with Benzo(a)pyrene] results in increased expression of IGFBP1A mRNA (PMID 35412187)
- [Ethanol co-treated with Benzo(a)pyrene] results in increased expression of IGFBP1B mRNA (PMID 35412187)
- [Ethanol co-treated with Benzo(a)pyrene] results in increased expression of IGSF21B mRNA (PMID 35412187)
- [Ethanol co-treated with Benzo(a)pyrene] results in decreased expression of IL13RA2 mRNA (PMID 35412187)
- [Ethanol co-treated with Benzo(a)pyrene] results in decreased expression of IL15RA mRNA (PMID 35412187)
- [Ethanol co-treated with Benzo(a)pyrene] results in decreased expression of IL2RGA mRNA (PMID 35412187)
- [2-methyl-2H-pyrazole-3-carboxylic acid (2-methyl-4-o-tolylazophenyl)amide inhibits the reaction [Ethanol co-treated with Benzo(a)pyrene]] which results in increased expression of IL6 mRNA (PMID 35412187)
- [Deferoxamine inhibits the reaction [Ethanol co-treated with Benzo(a)pyrene]] which results in increased expression of IL6 mRNA (PMID 35412187)
- [Ethanol co-treated with Benzo(a)pyrene] results in increased expression of IL6 mRNA (PMID 35412187)
- [Ethanol co-treated with Benzo(a)pyrene] results in decreased expression of INPPL1A mRNA (PMID 35412187)
- [Ethanol co-treated with Benzo(a)pyrene] results in increased expression of INSIG1 mRNA (PMID 35412187)
- [Ethanol co-treated with Benzo(a)pyrene] results in decreased expression of IRF1B mRNA (PMID 35412187)
- [Ethanol co-treated with Benzo(a)pyrene] results in decreased expression of IRF8 mRNA (PMID 35412187)
- [Ethanol co-treated with Benzo(a)pyrene] results in decreased expression of ITGAE.1 mRNA (PMID 35412187)
- [Ethanol co-treated with Benzo(a)pyrene] results in decreased expression of ITGB2 mRNA (PMID 35412187)
- [Ethanol co-treated with Benzo(a)pyrene] results in decreased expression of KCNK9 mRNA (PMID 35412187)
- [Ethanol co-treated with Benzo(a)pyrene] results in decreased expression of KERA mRNA (PMID 35412187)
- [Ethanol co-treated with Benzo(a)pyrene] results in increased expression of KLF2A mRNA (PMID 35412187)
- [Ethanol co-treated with Benzo(a)pyrene] results in increased expression of KLHL38B mRNA (PMID 35412187)
- [Ethanol co-treated with Benzo(a)pyrene] results in increased expression of KLHL42 mRNA (PMID 35412187)
- [Ethanol co-treated with Benzo(a)pyrene] results in increased expression of KRT1-19D mRNA (PMID 35412187)
- [Ethanol co-treated with Benzo(a)pyrene] results in decreased expression of KRT1-19E mRNA (PMID 35412187)
- [Ethanol co-treated with Benzo(a)pyrene] results in decreased expression of LCP2A mRNA (PMID 35412187)
- [Ethanol co-treated with Benzo(a)pyrene] results in increased expression of LDHA mRNA (PMID 35412187)
- [Ethanol co-treated with Benzo(a)pyrene] results in decreased expression of LECT2L mRNA (PMID 35412187)
- [Ethanol co-treated with Benzo(a)pyrene] results in decreased expression of LGALS1L1 mRNA (PMID 35412187)
- [Ethanol co-treated with Benzo(a)pyrene] results in decreased expression of LGALS2A mRNA (PMID 35412187)
- [Ethanol co-treated with Benzo(a)pyrene] results in decreased expression of LGALS9L1 mRNA (PMID 35412187)
- [Ethanol co-treated with Benzo(a)pyrene] results in increased expression of LIPG mRNA (PMID 35412187)
- [Ethanol co-treated with Benzo(a)pyrene] results in increased expression of LONRF1 mRNA (PMID 35412187)
- [Ethanol co-treated with Benzo(a)pyrene] results in increased expression of LRIT2 mRNA (PMID 35412187)
- [Ethanol co-treated with Benzo(a)pyrene] results in increased expression of LRRC58A mRNA (PMID 35412187)
- [Ethanol co-treated with Benzo(a)pyrene] results in increased expression of LRRC58B mRNA (PMID 35412187)
- [Ethanol co-treated with Benzo(a)pyrene] results in decreased expression of LY6M2 mRNA (PMID 35412187)
- [Ethanol co-treated with Benzo(a)pyrene] results in increased expression of LZTS3B mRNA (PMID 35412187)
- [Ethanol co-treated with Benzo(a)pyrene] results in decreased expression of MARCO mRNA (PMID 35412187)
- [Benzo(a)pyrene co-treated with fluoranthene] affects the expression of MCM9 mRNA (PMID 25412620)
- [Ethanol co-treated with Benzo(a)pyrene] results in decreased expression of MFAP4 mRNA (PMID 35412187)
- [Ethanol co-treated with Benzo(a)pyrene] results in decreased expression of MFAP4.2 mRNA (PMID 35412187)
- [Ethanol co-treated with Benzo(a)pyrene] results in increased expression of MGST3B mRNA (PMID 35412187)
- [Ethanol co-treated with Benzo(a)pyrene] results in increased expression of MIOX mRNA (PMID 35412187)
- [Ethanol co-treated with Benzo(a)pyrene] results in decreased expression of MOGAT3B mRNA (PMID 35412187)
- [Ethanol co-treated with Benzo(a)pyrene] results in decreased expression of MOXD1 mRNA (PMID 35412187)
- [Ethanol co-treated with Benzo(a)pyrene] results in decreased expression of MPEG1.1 mRNA (PMID 35412187)
- [Ethanol co-treated with Benzo(a)pyrene] results in decreased expression of MPEG1.2 mRNA (PMID 35412187)
- [Ethanol co-treated with Benzo(a)pyrene] results in increased expression of MSMO1 mRNA (PMID 35412187)
- [Ethanol co-treated with Benzo(a)pyrene] results in increased expression of MSRB1B mRNA (PMID 35412187)
- [Ethanol co-treated with Benzo(a)pyrene] results in increased expression of MSRB3 mRNA (PMID 35412187)
- [Benzo(a)pyrene co-treated with fluoranthene] affects the expression of MTIF2 mRNA (PMID 25412620)
- [Ethanol co-treated with Benzo(a)pyrene] results in increased expression of MUC13B mRNA (PMID 35412187)
- [Ethanol co-treated with Benzo(a)pyrene] results in increased expression of MUSTN1B mRNA (PMID 35412187)
- [Ethanol co-treated with Benzo(a)pyrene] results in decreased expression of MXC mRNA (PMID 35412187)
- [Benzo(a)pyrene co-treated with fluoranthene] results in increased expression of MYLPFA mRNA (PMID 25412620)
- [Ethanol co-treated with Benzo(a)pyrene] results in decreased expression of MYLPFB mRNA (PMID 35412187)
- [Ethanol co-treated with Benzo(a)pyrene] results in decreased expression of MYO1F mRNA (PMID 35412187)
- [Ethanol co-treated with Benzo(a)pyrene] results in increased expression of MYO3A mRNA (PMID 35412187)
- [Ethanol co-treated with Benzo(a)pyrene] results in increased expression of MYOZ3A mRNA (PMID 35412187)
- [Benzo(a)pyrene co-treated with fluoranthene] affects the expression of NBN mRNA (PMID 25412620)
- [Ethanol co-treated with Benzo(a)pyrene] results in decreased expression of NCALDB mRNA (PMID 35412187)
- [Ethanol co-treated with Benzo(a)pyrene] results in decreased expression of NCF1 mRNA (PMID 35412187)
- [Ethanol co-treated with Benzo(a)pyrene] results in decreased expression of NCKAP1L mRNA (PMID 35412187)
- [Benzo(a)pyrene co-treated with fluoranthene] affects the expression of NDEL1A mRNA (PMID 25412620)
- [Ethanol co-treated with Benzo(a)pyrene] results in increased expression of NDRG1B mRNA (PMID 35412187)
- [Ethanol co-treated with Benzo(a)pyrene] results in increased expression of NDUFV1 mRNA (PMID 35412187)
- [Ethanol co-treated with Benzo(a)pyrene] results in increased expression of NEIL1 mRNA (PMID 35412187)
- [Benzo(a)pyrene co-treated with fluoranthene] affects the expression of NELFA mRNA (PMID 25412620)
- [Benzo(a)pyrene co-treated with fluoranthene] affects the expression of NEUROD6B mRNA (PMID 25412620)
- [Ethanol co-treated with Benzo(a)pyrene] results in increased expression of NFE2L1A mRNA (PMID 35412187)
- [2-methyl-2H-pyrazole-3-carboxylic acid (2-methyl-4-o-tolylazophenyl)amide inhibits the reaction [Ethanol co-treated with Benzo(a)pyrene]] which results in increased expression of NFE2L2 mRNA (PMID 35412187)
- [Ethanol co-treated with Benzo(a)pyrene] results in increased expression of NFIL3 mRNA (PMID 35412187)
- [Ethanol co-treated with Benzo(a)pyrene] results in increased expression of NFIL3-2 mRNA (PMID 35412187)
- [Ethanol co-treated with Benzo(a)pyrene] results in increased expression of NFIL3-6 mRNA (PMID 35412187)
- [Ethanol co-treated with Benzo(a)pyrene] results in increased expression of NFS1 mRNA (PMID 35412187)
- [Ethanol co-treated with Benzo(a)pyrene] results in decreased expression of NMI mRNA (PMID 35412187)
- [Ethanol co-treated with Benzo(a)pyrene] results in increased expression of NOS2A mRNA (PMID 35412187)
- [Ethanol co-treated with Benzo(a)pyrene] results in increased expression of NPAS2 mRNA (PMID 35412187)
- [Ethanol co-treated with Benzo(a)pyrene] results in decreased expression of NPAS4A mRNA (PMID 35412187)
- [2-methyl-2H-pyrazole-3-carboxylic acid (2-methyl-4-o-tolylazophenyl)amide inhibits the reaction [Ethanol co-treated with Benzo(a)pyrene]] which results in increased expression of NQO1 mRNA (PMID 35412187)
- [Ethanol co-treated with Benzo(a)pyrene] results in increased expression of NQO1 mRNA (PMID 35412187)
- [Ethanol co-treated with Benzo(a)pyrene] results in increased expression of NR0B2A mRNA (PMID 35412187)
- [Ethanol co-treated with Benzo(a)pyrene] results in increased expression of NR1D2A mRNA (PMID 35412187)
- [Ethanol co-treated with Benzo(a)pyrene] results in decreased expression of NR1D4B mRNA (PMID 35412187)
- [Ethanol co-treated with Benzo(a)pyrene] results in increased expression of NUAK1A mRNA (PMID 35412187)
- [Benzo(a)pyrene co-treated with fluoranthene] affects the expression of NUB1 mRNA (PMID 25412620)
- [Ethanol co-treated with Benzo(a)pyrene] results in increased expression of OCIAD2 mRNA (PMID 35412187)
- [Ethanol co-treated with Benzo(a)pyrene] results in increased expression of OPN3 mRNA (PMID 35412187)
- [Ethanol co-treated with Benzo(a)pyrene] results in increased expression of OPN4.1 mRNA (PMID 35412187)
- [Ethanol co-treated with Benzo(a)pyrene] results in increased expression of OPN6B mRNA (PMID 35412187)
- [Ethanol co-treated with Benzo(a)pyrene] results in decreased expression of OSR1 mRNA (PMID 35412187)
- [Ethanol co-treated with Benzo(a)pyrene] results in decreased expression of OSR2 mRNA (PMID 35412187)
- [Ethanol co-treated with Benzo(a)pyrene] results in increased expression of OXCT1B mRNA (PMID 35412187)
- [Ethanol co-treated with Benzo(a)pyrene] results in increased expression of OXGR1A.1 mRNA (PMID 35412187)
- [Ethanol co-treated with Benzo(a)pyrene] results in increased expression of P3H1 mRNA (PMID 35412187)
- [Ethanol co-treated with Benzo(a)pyrene] results in increased expression of PARLA mRNA (PMID 35412187)
- [Benzo(a)pyrene co-treated with fluoranthene] results in increased expression of PCDH17 mRNA (PMID 25412620)
- [Ethanol co-treated with Benzo(a)pyrene] results in increased expression of PCSK1 mRNA (PMID 35412187)
- [Ethanol co-treated with Benzo(a)pyrene] results in increased expression of PCXB mRNA (PMID 35412187)
- [Ethanol co-treated with Benzo(a)pyrene] results in decreased expression of PDE6GA mRNA (PMID 35412187)
- [Ethanol co-treated with Benzo(a)pyrene] results in increased expression of PDK2A mRNA (PMID 35412187)
- [Ethanol co-treated with Benzo(a)pyrene] results in increased expression of PDK2B mRNA (PMID 35412187)
- [Benzo(a)pyrene co-treated with fluoranthene] results in decreased expression of PDLIM7 mRNA (PMID 25412620)
- [Ethanol co-treated with Benzo(a)pyrene] results in decreased expression of PER1A mRNA (PMID 35412187)
- [Ethanol co-treated with Benzo(a)pyrene] results in increased expression of PER2 mRNA (PMID 35412187)
- [Benzo(a)pyrene co-treated with fluoranthene] affects the expression of PEX11B mRNA (PMID 25412620)
- [Ethanol co-treated with Benzo(a)pyrene] results in increased expression of PFKFB3 mRNA (PMID 35412187)
- [Ethanol co-treated with Benzo(a)pyrene] results in increased expression of PHYH mRNA (PMID 35412187)
- [Ethanol co-treated with Benzo(a)pyrene] results in increased expression of PIM3 mRNA (PMID 35412187)
- [Ethanol co-treated with Benzo(a)pyrene] results in increased expression of PKHD1L1 mRNA (PMID 35412187)
- [Ethanol co-treated with Benzo(a)pyrene] results in decreased expression of PLEKHS1 mRNA (PMID 35412187)
- [Ethanol co-treated with Benzo(a)pyrene] results in decreased expression of PLXNC1 mRNA (PMID 35412187)
- [Ethanol co-treated with Benzo(a)pyrene] results in increased expression of PNP5A mRNA (PMID 35412187)
- [Ethanol co-treated with Benzo(a)pyrene] results in increased expression of PNPLA2 mRNA (PMID 35412187)
- [Benzo(a)pyrene co-treated with fluoranthene] results in decreased expression of POPDC1 mRNA (PMID 25412620)
- [Ethanol co-treated with Benzo(a)pyrene] results in increased expression of PPARGC1B mRNA (PMID 35412187)
- [Ethanol co-treated with Benzo(a)pyrene] results in increased expression of PPM1NA mRNA (PMID 35412187)
- [Ethanol co-treated with Benzo(a)pyrene] results in increased expression of PPP1R14C mRNA (PMID 35412187)
- [Ethanol co-treated with Benzo(a)pyrene] results in increased expression of PPP1R27B mRNA (PMID 35412187)
- [Ethanol co-treated with Benzo(a)pyrene] results in decreased expression of PPRC1 mRNA (PMID 35412187)
- [Deferoxamine inhibits the reaction [Ethanol co-treated with Benzo(a)pyrene]] which results in increased expression of PRDX1 mRNA (PMID 35412187)
- [Ethanol co-treated with Benzo(a)pyrene] results in increased expression of PRDX1 mRNA (PMID 35412187)
- [Ethanol co-treated with Benzo(a)pyrene] results in decreased expression of PRDX2 mRNA (PMID 35412187)
- [Ethanol co-treated with Benzo(a)pyrene] results in increased expression of PRDX6 mRNA (PMID 35412187)
- [Ethanol co-treated with Benzo(a)pyrene] results in increased expression of PRKCHB mRNA (PMID 35412187)
- [Ethanol co-treated with Benzo(a)pyrene] results in increased expression of PRODHB mRNA (PMID 35412187)
- [Ethanol co-treated with Benzo(a)pyrene] results in increased expression of PROM1B mRNA (PMID 35412187)
- [Ethanol co-treated with Benzo(a)pyrene] results in increased expression of PRRG3 mRNA (PMID 35412187)
- [Ethanol co-treated with Benzo(a)pyrene] results in increased expression of PRSS60.2 mRNA (PMID 35412187)
- [Ethanol co-treated with Benzo(a)pyrene] results in increased expression of PRXL2B mRNA (PMID 35412187)
- [Ethanol co-treated with Benzo(a)pyrene] results in decreased expression of PSIP1B mRNA (PMID 35412187)
